CDH19: pathway-derived functional interactions
Reactome functional interaction network. Organism: Homo sapiens.

CDH19 is acted on by [catalysis, same complex, shared input] CTNNB1.
CDH19 is functionally linked, without direction, to [same complex, shared input] ACTA1, ACTA2, ACTB, ACTBL2, ACTC1, ACTG1, ACTG2, CTNNA1, CTNNA2, CTNND1, JUP.
CDH19 is functionally linked, without direction, to [same complex] CTNNA3, CTNNAL1.
CDH19 is functionally linked, without direction, to [shared input] CDH1, CDH10, CDH11, CDH12, CDH13, CDH15, CDH16, CDH17, CDH18, CDH20, CDH22, CDH23, CDH24, CDH3, CDH4, CDH5, CDH6, CDH7, CDH8, CDH9, CDHR1, CDHR2, CELSR1, CELSR2, CELSR3, DCHS1, FAT1, FAT2, PCDH1, PCDH10, PCDH11X, PCDH11Y, PCDH12, PCDH15, PCDH20, PCDH7, PCDH8, PCDH9, PCDHA1, PCDHA10, PCDHA11, PCDHA12, PCDHA13, PCDHA2, PCDHA3, PCDHA4, PCDHA5, PCDHA6, PCDHA7, PCDHA8, PCDHA9, PCDHAC1, PCDHAC2, PCDHB1, PCDHB10, PCDHB11, PCDHB12, PCDHB13, PCDHB14, PCDHB15, PCDHB16, PCDHB2, PCDHB3, PCDHB4, PCDHB5, PCDHB6, PCDHB7, PCDHB8, PCDHGA1, PCDHGA10, PCDHGA11, PCDHGA12, PCDHGA2, PCDHGA3, PCDHGA5, PCDHGA6, PCDHGA7, PCDHGA8, PCDHGB1, PCDHGB2, PCDHGB4, PCDHGB6, PCDHGB7, PCDHGC3, PCDHGC4, PCDHGC5.